Curated chemical-gene interactions, Comparative Toxicogenomics Database
Organism: Homo sapiens

The compound results in decreased expression of protein:
- AR, ESR1, TFF1 (PMID 27163517)

The compound results in decreased expression of mRNA:
- ESR1, TFF1 (PMID 27163517)

The compound affects the expression of mRNA:
- AR (PMID 27163517)

Interactions in context:
- the compound inhibits the reaction [Estradiol results in decreased expression of APOD protein] (PMID 27163517)
- [the compound co-treated with Estradiol] results in decreased expression of AR protein (PMID 27163517)
- the compound inhibits the reaction [Estradiol results in increased expression of ESR1 protein] (PMID 27163517)
- the compound inhibits the reaction [Estradiol results in increased expression of TFF1 protein] (PMID 27163517)
- the compound results in increased expression of and results in increased secretion of TNFRSF11B protein (PMID 17420779)

Effects on cell and tissue processes:
- Estradiol affects the reaction [[the compound affects apoptotic process] which affects the expression of CASP3 protein], in Breast, Cells, Cultured (PMID 27163517)
- the compound affects apoptotic process, in Breast, Cells, Cultured (PMID 27163517)
- [the compound affects apoptotic process] which affects the expression of CASP3 protein, in Breast, Cells, Cultured (PMID 27163517)
- the compound inhibits the reaction [Estradiol results in increased cell population proliferation], in Breast, Cells, Cultured (PMID 27163517)
- the compound results in decreased cell population proliferation, in Breast, Cells, Cultured (PMID 27163517)
- [the compound results in decreased cell population proliferation] which results in decreased expression of MKI67 protein, in Breast, Cells, Cultured (PMID 27163517)

Compound: Ospemifene (MeSH C119141)
